Pathway figure: Astrocytic–Neuronal–Astrocytic Pathway Selection for Formation and Degradation of Glutamate/GABA.
Paper: Astrocytic–Neuronal–Astrocytic Pathway Selection for Formation and Degradation of Glutamate/GABA. Leif Hertz, et al. Front Endocrinol (Lausanne). 2014;5:42. PMC3982103, Figure 1
Automatic matches of the figure's words to Homo sapiens gene names (unchecked): PC, CIT, MAL, OGN

Caption: The astrocytic part of the synapse provides net synthesis of glutamine (GLN), via the concerted action of pyruvate carboxylase (PC) and pyruvate dehydrogenase (PDH), generating oxaloacetate (OAA) and acetyl-CoA, the combination of which leads to synthesis of citrate (CIT). This subsequently leads to a net synthesis of α-ketoglutarate (α-KG) allowing synthesis of glutamate (GLU), catalyzed by either glutamate dehydrogenase (GDH) or an amino acid aminotransferase (AA). GLU is used for synthesis of GLN catalyzed by glutamine synthetase (GS). GLN is transferred to the glutamatergic neuron to be used for synthesis of GLU catalyzed by phosphate-activated glutaminase (PAG). Released GLU is taken up into the astrocyte and transformed into GLN completing the GLU–GLN cycle. Alternatively, the GLU taken up may be oxidatively metabolized, which subsequently requires de novo synthesis of GLN via the anaplerotic processes indicated in bold arrows. Reproduced from Ref. (), which together with other contributions discusses metabolic interactions in detail, even in the brain in vivo. However, the Figure also shows that NH4+ is required in astrocytes and released in neurons, and mechanisms transferring NH4+/NH3 between the two cell types are discussed in other articles. So are the transporters releasing glutamine from astrocytes and accumulating it in neurons and the powerful transporters accumulating glutamate in astrocytes, as well as associations between glutamate uptake and metabolism. AT, aminotransferase; MAL, malate; ME, malic enzyme; PYR, pyruvate. Figure from Schousboe et al. ().
